Type: protein
Organism: Homo sapiens

Targets:
1. [this protein] up-regulates Erythrocyte_differentiation (phenotype) (indirect). PMID 15353555
2. [this protein] up-regulates FOXP3. PMID 18270368
3. [this protein] up-regulates M1_polarization (phenotype) (indirect). PMID 22025054
4. [this protein] up-regulates Proliferation (phenotype) (indirect). PMID 20535135, PMID 15353555, PMID 10072077
5. [this protein] up-regulates Survival (phenotype) (indirect). PMID 19436055
6. [this protein] down-regulates Apoptosis (phenotype) (indirect). PMID 14530308
7. [this protein] down-regulates Cell_death (phenotype) (indirect). PMID 14530308
8. [this protein] is a component of NR3C1/[this protein] (complex). PMID 8878484
9. [this protein] up-regulates Adipogenesis (phenotype) by transcriptional regulation (indirect). PMID 12540601
10. [this protein] increases the expression of BCL2L1 by transcriptional regulation. PMID 15626738
11. [this protein] increases the expression of CDKN1A by transcriptional regulation (indirect). PMID 15003515
12. [this protein] increases the expression of CISH by transcriptional regulation. PMID 15769897
13. [this protein] up-regulates the quantity of DNMT3A by transcriptional regulation. PMID 26059451
14. [this protein] increases the expression of HBA1 by transcriptional regulation (indirect). PMID 9168989
15. [this protein] increases the expression of HBB by transcriptional regulation (indirect). PMID 9168989
16. [this protein] increases the expression of IGF1 by transcriptional regulation. PMID 10050749
17. [this protein] increases the expression of IRF5 by transcriptional regulation. PMID 25506346
18. [this protein] increases the expression of PIM (protein family) by transcriptional regulation. PMID 15498859, PMID 29507660
19. [this protein] increases the expression of PIM1 by transcriptional regulation. PMID 16146838, PMID 15498859
20. [this protein] increases the expression of PIM2 by transcriptional regulation. PMID 15769897, PMID 16146838
21. [this protein] increases the expression of RAD51 by transcriptional regulation. PMID 15626738
22. [this protein] increases the expression of SLCO1B3 by transcriptional regulation. PMID 15840840
23. [this protein] increases the expression of SOCS2 by transcriptional regulation. PMID 12468433
24. [this protein] increases the expression of SOCS3 by transcriptional regulation. PMID 12468433
25. [this protein] increases the expression of miR-155 (microRNA) by transcriptional regulation (indirect). PMID 23132946
26. [this protein] represses the expression of MEF2C by transcriptional regulation (indirect). PMID 21261500

Regulator: STAT5A
Identifier: P42229
Protein name: Signal transducer and activator of transcription 5A